Alpha-ribazole biosynthesis in Cereibacter sphaeroides (strain ATCC 17023 / DSM 158 / JCM 6121 / CCUG 31486 / LMG 2827 / NBRC 12203 / NCIMB 8253 / ATH 2.4.1.) (Rhodobacter sphaeroides)

Class: Nucleoside biosynthesis

Sub-pathway: alpha-ribazole from 5,6-dimethylbenzimidazole
Step 1 of 2: Nicotinate-nucleotide--dimethylbenzimidazole phosphoribosyltransferase, gene cobT (RHOS4_10200), UniProt Q3J3P6, EC 2.4.2.21
  5,6-dimethylbenzimidazole + nicotinate beta-D-ribonucleotide = alpha-ribazole 5'-phosphate + nicotinate + H(+) [RHEA:11196]
  Function: Catalyzes the synthesis of alpha-ribazole-5'-phosphate from nicotinate mononucleotide (NAMN) and 5,6-dimethylbenzimidazole (DMB).
  Evidence for the pathway: by sequence model
